Caption: The Schematic sketch of pathway analysis based on differentially produced metabolites identified in liver. Red color and blue color denote up-regulated and down-regulated, respectively.
Paper: The Bio-Persistence of Reversible Inflammatory, Histological Changes and Metabolic Profile Alterations in Rat Livers after Silver/Gold Nanorod Administration. Ying Liu, et al. Nanomaterials (Basel). 2021 Oct;11(10):2656. PMC8538332, F7
Pathway figure: Bio-Persistence of Reversible Inflammatory, Histological Changes and Metabolic Profile Alterations in Rat Livers after Silver/Gold Nanorod Administration
